DGKA and DGKζ in T cell activation and anergy
Diacylglycerol Kinases in T Cell Tolerance and Effector Function. Shelley S. Chen, et al. Front Cell Dev Biol. 2016;4:130. PMC5103287, F1

DGKα and DGKζ in T cell activation and anergy. Engagement of the TCR in the presence of co-stimulation results in strong activation of the PI3K-PDK1-Akt pathway (left panel). This pathway leads to mTORC2 signaling. Together with activation of the RasGRP1/Ras-Erk1/2 and PKCθ-CARMA1 pathways, they leads to mTORC1 activation. mTORC2 also promotes Akt activation via phosphorylation. Activated Akt phosphorylates Foxo1, leading to it sequestration in the cytosol and failure to activate DGKα transcription. In activated T cells, miR-34a is upregulated, which in turn downregulates DGKζ expression. Decreased DGKα and ζ expression leads to strong DAG-mediated signaling including increases of AP-1 and NFκB activity. AP-1 associates with NFAT to promote T cell activation. At the same time, AP-1 reduces monomeric NFAT to prevent it from inducing anergy promoting molecules. Strong DAG signaling together with IP3-CaN (calcineurin)-NFAT signaling allows full activation of T cells. In contrast, engagement of TCR in the absence of co-stimulation decreases PI3K-Akt-mTOR signaling, leading to increased nuclear Foxo1 and DGKα transcription (right panel). miR-34a mediated repression of DGKζ might also be lost under anergy inducing conditions. Increased DGKα and ζ expression may lead to a skewed balance between IP3 and DAG toward strong or selective Ca++-NFAT signaling and induction of Egr1/2, which further induce transcription of DGKα and DGKζ as well as other anergy promoting molecules. Selective IP3-Ca++-NFAT signaling in the presence of weak DAG-mediated signaling induces T cells to enter an anergic state.

Possible Homo sapiens genes, matched automatically to the figure's text: CD28, DGKA, PLCG1, RASGRP1, EGR1, FOXO1, EGR2, DGKZ
